TPP regulon
Deinococcus radiodurans R1, RegPrecise 3

Biological process: Thiamine biosynthesis
Effector: Thiamine pyrophosphate
Regulator family: RF00059
Regulog: TPP - Deinococcus-Thermus
Regulator type: RNA regulatory element
Size: 6 genes in 2 operons
Method: comparative genomics reconstruction; positions are relative to the first gene's start codon

Regulated operons:
- thiB. Element: CGCGTCACCGGGGGT... at -124 (score 51.2). Genes: thiB (DR0262): Thiamin ABC transporter, substrate-binding component.
- thiC-thiE-thiS-thiG-thiD. Element: GCATCGTCAACAGGG... at -325 (score 57). Genes: thiC (DRA0175): Thiamin biosynthesis protein ThiC; thiE (DRA0174): Thiamin-phosphate pyrophosphorylase (EC 2.5.1.3); thiS (DRA0173): Sulfur carrier protein ThiS; thiG (DRA0172): Thiazole biosynthesis protein ThiG; thiD (DRA0171): Phosphomethylpyrimidine kinase (EC 2.7.4.7).
